Operon: yfdONMLK
Species: Escherichia coli K-12 MG1655
Database: RegulonDB 14.5
Location: 2471077-2473246, reverse strand
Promoter sequences: the transcription start is the capital letter

Genes in order:
1. yfdO (b2358): CPS-53 (KpLE1) prophage; protein YdfO
2. yfdN (b2357): CPS-53 (KpLE1) prophage; uncharacterized protein YfdN
3. yfdM (b2356): CPS-53 (KpLE1) prophage; putative methyltransferase YfdM
4. yfdL (b2355): CPS-53 (KpLE1) prophage; putative uncharacterized protein YfdL
5. yfdK (b2354): CPS-53 (KpLE1) prophage; putative tail fiber assembly protein YfdK

Transcription units:
- yfdO, yfdN, yfdM, yfdL, yfdK; activated by SrsR. Weak evidence.
